Pathway figure: Lipid metabolisms change in dormant cancer cells
Paper: Enhanced lipid metabolism induces the sensitivity of dormant cancer cells to 5-aminolevulinic acid-based photodynamic therapy. Taku Nakayama, et al. Sci Rep. 2021;11:7290. PMC8012701, F2
Possible Homo sapiens genes, matched automatically to the figure's text: HMGCR, MSMO1, LBR, TM7SF2, SREBF2, MYLIP, SCD, ACSM3, ACSS2

Caption: Lipid metabolisms change in dormant cancer cells. (a) Cholesterol metabolism involved in 3D cultured S500 and S125 spheroids. S500 spheroids displayed higher cholesterol metabolism than S125 spheroids. Genes were selected from the “Cholesterol metabolism (includes both Bloch and Kandutsch–Russell pathways) (Homo sapiens)” pathway according to Wikipathways. Red indicates increased expression, and green denotes decreased expression. (b) The mRNA expression of acyl-CoA synthetase medium chain family member 3. (c) The mRNA expression of acyl-CoA synthetase short-chain family member 2. All mRNA expression analyses were conducted using Transcriptome Analysis Console ver. 4.0.1.36. Genes with changes in expression exceeding 1.5-fold and significant at p < 0.05 genes were extracted. n = 2.
